Pathway figure: Nutritional methyl-supplements and the DNA methylation reaction
Paper: Maternal methyl supplemented diets and effects on offspring health. Rachel J. O'Neill, et al. Front Genet. 2014;5:289. PMC4143751, F1

Caption: Nutritional methyl-supplements and the DNA methylation reaction. Methyl groups, either synthesized via the folate cycle or donated directly from betaine, are activated by the methyl activation cycle. Activated methyl groups are used to methylate cytosine residues of DNA. Both vitamin B12 and zinc are cofactors used in the transfer of methyl groups. Compounds listed in bold and underlined are methyl donors or cofactors included in various methyl supplemented diets. Select enzymes involved in this pathway, including MTHFR, where single nucleotide polymorphisms (SNP) variant genotypes have been documented (as detailed in the manuscript) are shaded.
